Type: synthetic organic

Targets:
- Janus kinase 2 [JAK2] (inhibitor, inhibition; pIC50 6.0-6.5; human)
- MALT1 paracaspase [MALT1] (inhibitor, inhibition; pIC50 7.1; human)

Ligand: safimaltib